Target: PTPN12
Organism: Homo sapiens
Identifier: Q05209
Protein name: Tyrosine-protein phosphatase non-receptor type 12

Regulation collected from pathway and interaction resources:
PRKCA (Protein kinase C alpha type) activates (majority of sources) or inhibits PTPN12 [Adhesome, BEL-Large-Corpus, HPRD, HPRD-phos, Kinexus, PhosphoNetworks, PhosphoPoint, PhosphoSite, SIGNOR, Wang, iPTMnet, phosphoELM; PMID 7520867, 7909431, 94349924, 18669648, 18767875, 19651622, 20068231, 15212693]
PXN (Paxillin) inhibits PTPN12 [Adhesome, HINT, HPRD, IntAct; PMID 10085298, 10400685, 10625692, 11950600, 19167335, 9497381, 33961781, 35271311]
BCAR1 (Breast cancer anti-estrogen resistance protein 1) inhibits PTPN12 [Adhesome, BioGRID, DOMINO, HINT, HPRD, IntAct, SPIKE; PMID 11432829, 8887669, 9285683, 12714323, 9748319, 9920935]
PRKACA (cAMP-dependent protein kinase catalytic subunit alpha) activates PTPN12 [Adhesome, HPRD, HPRD-phos, Kinexus, PhosphoPoint, PhosphoSite, Wang, iPTMnet, phosphoELM; PMID 7520867, 18669648, 18767875, 19651622, 20068231, 94349924]
CSK (Tyrosine-protein kinase CSK) acts on PTPN12 [Adhesome, HPRD, PhosphoPoint, Wang; PMID 11158295, 11432829, 11711533, 9287362, 9804817]
PTK2 (Focal adhesion kinase 1) acts on PTPN12 [Adhesome, HPRD, PhosphoPoint; PMID 10400703, 11314030, 9497381]
PTK2B (Protein-tyrosine kinase 2-beta) inhibits PTPN12 [Adhesome, HPRD, PhosphoPoint; PMID 11337490, 12231407, 15588985]
ABL1 (Tyrosine-protein kinase ABL1) inhibits PTPN12 [Adhesome, HPRD, PhosphoPoint; PMID 11163214, 15588985]
INSR (Insulin receptor) acts on PTPN12 [Adhesome, HPRD, PhosphoPoint; PMID 19167335, 8454633]
CDK2 (Cyclin-dependent kinase 2) inhibits PTPN12 [PhosphoSite, SIGNOR; PMID 28842430]
FLT3 (Receptor-type tyrosine-protein kinase FLT3) acts on PTPN12 [HPRD, PhosphoPoint; PMID 15831474]
JAK2 (Tyrosine-protein kinase JAK2) acts on PTPN12 [CancerCellMap, HPRD, NetPath, PhosphoPoint, SPIKE, Wang; PMID 11731619]
MAPK3 (Mitogen-activated protein kinase 3) acts on PTPN12 [PhosphoSite, Sparser, iPTMnet; PMID 21876001]
NEDD9 (Enhancer of filamentation 1) inhibits PTPN12 [Adhesome, HPRD; PMID 9748319]
PIN1 (Peptidyl-prolyl cis-trans isomerase NIMA-interacting 1) activates PTPN12 [SPIKE; PMID 21876001]
PRKCB (Protein kinase C beta type) acts on PTPN12 [HPRD, NetworKIN, PhosphoSite, phosphoELM; PMID 17570479]
STK24 (Serine/threonine-protein kinase 24) inhibits PTPN12 [SIGNOR; PMID 26910843]
VAV1 (Proto-oncogene vav) inhibits PTPN12 [Adhesome; PMID 16513648]
Signalling regulators without a cited paper, each activates PTPN12: CASP3, PPARG, PRKCQ, PRKD1 [Wang]; PRKCD, PRKCE [HPRD, PhosphoSite, Wang, phosphoELM]
Signalling regulators without a cited paper, each acts on PTPN12: MAPK1 [PhosphoSite, iPTMnet]; PRKCG, PRKX, PRKY [HPRD, PhosphoSite, phosphoELM]
AR (Androgen receptor) regulates transcription of PTPN12 [HTRIdb; PMID 20610535]
hsa-miR-194-5p targets the mRNA of PTPN12 [miRTarBase; PMID 20979124, 27486333]
hsa-miR-200b-3p targets the mRNA of PTPN12 [miR2Disease, miRTarBase; PMID 16762633]
Small molecules without a cited paper, each acts on PTPN12: 11626560, 5329102 [CancerDrugsDB]
Phosphorylation at Ser19 by CDK2 [PhosphoSite, SIGNOR; PMID 28842430]
Phosphorylation at Ser39 by PRKCA [BEL-Large-Corpus, HPRD, KEA, PhosphoNetworks, PhosphoSite, SIGNOR, phosphoELM; PMID 7520867, 7909431, 94349924, 15212693]; PRKACA [HPRD, KEA, PhosphoSite, phosphoELM; PMID 7520867, 94349924]; PRKCB [HPRD, KEA, PhosphoSite, phosphoELM; PMID 17570479]; PRKX [HPRD, PhosphoSite, phosphoELM]; PRKY [HPRD, PhosphoSite, phosphoELM]; PRKCG [HPRD, PhosphoSite, phosphoELM]; PRKCD [HPRD, PhosphoSite, phosphoELM]; PRKCE [HPRD, PhosphoSite, phosphoELM]
Phosphorylation at Ser435 by PRKCA [BEL-Large-Corpus, HPRD, KEA, PhosphoSite, SIGNOR, phosphoELM; PMID 18669648, 18767875, 19651622, 20068231, 7520867, 7909431, 94349924, 15212693]; PRKACA [HPRD, KEA, PhosphoSite, phosphoELM; PMID 18669648, 18767875, 19651622, 20068231, 7520867, 94349924]; PRKX [HPRD, PhosphoSite, phosphoELM]; PRKY [HPRD, PhosphoSite, phosphoELM]; PRKCB [HPRD, PhosphoSite, phosphoELM]; PRKCG [HPRD, PhosphoSite, phosphoELM]; PRKCD [HPRD, PhosphoSite, phosphoELM]; PRKCE [HPRD, PhosphoSite, phosphoELM]
Phosphorylation at Ser571 by MAPK3 [PhosphoSite, Sparser; PMID 21876001]; MAPK1 [PhosphoSite]
Binding partners, no direction known: APP [HINT, InnateDB; PMID 21244100, 21832049]; BAG6 [HPRD, SPIKE; PMID 15231748, 16713569]; CGA [HPRD, SPIKE; PMID 15231748]; FLNA [Adhesome, Wang; PMID 16973606]; GRB2 [Adhesome, HINT, HPRD, NetPath, SPIKE, Wang; PMID 9135065, 21706016]; LPXN [Adhesome, HPRD, Wang; PMID 12674328, 15786712]; PIAS2 [Cui2007, Wang]; PSTPIP2 [HINT, HPRD; PMID 27880917, 33961781, 9804817]; PTPN12 [HINT, NetPath; PMID 27134172, 11731619, 14707117]; RBM19 [HPRD, SPIKE; PMID 15231748]; SMAD5 [HPRD, SPIKE; PMID 15231748]; STX16 [HPRD, SPIKE; PMID 15231748]; TEX10 [HPRD, SPIKE; PMID 15231748]; TGFB1I1 [Adhesome, HPRD, Lit-BM-17, SPIKE, Wang; PMID 10092676, 16713569]; UTRN [HPRD, SPIKE; PMID 15231748]; ZFP2 [HPRD, SPIKE; PMID 15231748]

Intercellular roles and location: intracellular
NetPath pathways: Epidermal growth factor receptor (EGFR); T Cell Receptor (TCR)